docosanoyl-[(phenol)carboxyphthiodiolenone synthase] (cpd42812) in ModelSEED biochemistry

Formed in:
- ATP + Docosanoate + holo-[(phenol)carboxyphthiodiolenone synthase] <=> PPi + AMP + docosanoyl-[(phenol)carboxyphthiodiolenone synthase] (rxn54621)
- (behenoyl)adenylate + holo-[(phenol)carboxyphthiodiolenone synthase] <=> AMP + H+ + docosanoyl-[(phenol)carboxyphthiodiolenone synthase] (rxn54626)
Consumed in:
- 5 NADPH + 10 H+ + 3 Malonyl-CoA + 2 D-methylmalonyl-CoA + docosanoyl-[(phenol)carboxyphthiodiolenone synthase] <=> 2 H2O + 5 NADP + 5 CoA + 5 CO2 + C34-carboxyphthiodiolenone-[(phenol)carboxyphthiodiolenone synthase] (rxn54350)